MRF1 (SGD:S000003111)
Organism: Saccharomyces cerevisiae S288C
Type: Gene Ontology causal activity model

Annotated activities:
- MRF1 acts in mitochondrial translation [mutant phenotype: PMID 14734569]
- MRF1 acts in translational termination [mutant phenotype: PMID 1475194]
- MRF1 acts in mitochondrial translational termination [mutant phenotype: PMID 15827612]
- MRF1 has translation release factor activity [genetic interaction: PMID 1475194]
Other statements:
- MRF1 (located in mitochondrion) [high throughput direct assay: PMID 16823961]